# Diphenylpiperidinomethyldioxolan iodide (JAN)
KEGG drug D01600
Also called: Anacolin; Gastrophyllin-A (TN)

Properties:
* Formula: C22H28NO2. I
* Exact mass: 465.1165
* Mol weight: 465.37

Efficacy:
* Antispasmodic

Pathways of the targets:
* Neuroactive ligand-receptor interaction (hsa04080)
* Cholinergic synapse (hsa04725)
* Gastric acid secretion (hsa04971)

Class:
* Neuropsychiatric agent
* DG01491  Muscarinic cholinergic receptor antagonist

Classification:
* Risk category of Japanese OTC drugs > Second-class OTC drugs > Inorganic and organic chemicals > Diphenylpiperidinomethyldioxolan iodide
* Drug groups > Neuropsychiatric agent > DG01491  Muscarinic cholinergic receptor antagonist
* Target-based classification of drugs > G Protein-coupled receptors > Rhodopsin family > Acetylcholine (muscarinic) > CHRM

Cross-references:
* CAS: 21216-78-4
* PubChem: 7848663
* ChEBI: 31507
* LigandBox: D01600
